mef2cb (ZFIN:ZDB-GENE-040901-7)
Organism: Danio rerio
Type: Gene Ontology causal activity model

Annotated activities:
- mef2cb acts causally upstream of or within heart formation [PMID 22750409]
- mef2cb acts causally upstream of or within cardiac muscle cell differentiation [PMID 22750409]
- mef2cb acts causally upstream of or within heart development [PMID 22750409]
- mef2cb acts causally upstream of or within cardiac muscle cell development [PMID 22750409]
- mef2cb acts causally upstream of or within DNA-templated transcription [PMID 24844180]
- mef2cb acts causally upstream of or within embryonic heart tube morphogenesis [PMID 21466801]